Regulog: Glycine - Burkholderia
Species: Burkholderia
Database: RegPrecise 3
Biological process: Glycine metabolism
Effector: Glycine
Regulator family: RF00504
Regulator type: RNA regulatory element
Genomes: Burkholderia mallei ATCC 23344 (5 genes); Burkholderia xenovorans LB400 (7 genes); Burkholderia vietnamiensis G4 (6 genes); Burkholderia pseudomallei K96243 (2 genes); Burkholderia cepacia AMMD (5 genes); Burkholderia phymatum STM815 (3 genes); Burkholderia sp. 383 (5 genes); Burkholderia glumae BGR1 (5 genes)

Regulated gene orthologs, most conserved first:
- gcvT (Aminomethyltransferase (glycine cleavage system T protein) (EC 2.1.2.10)): 8 of 8 genomes (BMA2994.1, Bxe_A0056, Bcep1808_0151, BPSL3360, Bamb_0133, Bphy_3003, Bcep18194_A3325, bglu_1g01030)
- gcvH (Glycine cleavage system H protein): 8 of 8 genomes (BMA2994, Bxe_A0055, Bcep1808_0150, BPSL3361, Bamb_0132, Bphy_3004, Bcep18194_A3324, bglu_1g01020)
- gcvP (Glycine dehydrogenase [decarboxylating] (glycine cleavage system P protein) (EC 1.4.4.2)): 7 of 8 genomes (BMA2993, Bxe_A0054, Bcep1808_0149, Bamb_0131, Bphy_3005, Bcep18194_A3323, bglu_1g01010)
- sdaA (L-serine dehydratase (EC 4.3.1.17)): 6 of 8 genomes (BMA2991, Bxe_A0052, Bcep1808_0147, Bamb_0129, Bcep18194_A3321, bglu_1g00990)
- dadA (D-amino acid dehydrogenase small subunit (EC 1.4.99.1)): 2 of 8 genomes (Bxe_B1348, Bcep1808_6673)
